ODAD4 (Homo sapiens): relations recorded in Comparative Toxicogenomics Database
Gene-to-gene relations here were derived automatically, often by joining two papers through a shared chemical. They need not mean that one gene acts on the other.

ODAD4 has its expression controlled by NOG [PMID 27188386].
ODAD4 is affected by Arsenic [PMID 32525701]; CGP 52608 [PMID 28238834]; FR900359 [PMID 37730182]; N(alpha)-methyl-L-tryptophan [PMID 31054353]; acrylamide [PMID 32763439]; benzo[a]pyrene [PMID 27901495]; bis(2-ethylhexyl) phthalate [PMID 31163220]; copper(II) sulfate [PMID 19549813]; dorsomorphin [PMID 27188386]; iron dichloride [PMID 35984750]; methyl methanesulfonate [PMID 23649840]; phenylmercury acetate [PMID 27188386]; sunitinib [PMID 31533062]; tunicamycin [PMID 22378314, 29453283]; valproic acid [PMID 29154799].
ODAD4 is in a complex with RORA.